Relations of Homo sapiens APC in Comparative Toxicogenomics Database, through Pathway Commons
Gene-to-gene relations here were derived automatically, often by joining two papers through a shared chemical. They need not mean that one gene acts on the other.

APC has its expression controlled by NOG [PMID 27188386]; PPP2CA [PMID 28548306].
APC has its state changed by AQP7 [PMID 11972053, 32406909]; AQP9 [PMID 11972053, 19341753, 32406909]; AS3MT [PMID 28537708, 32406909]; CTSL [PMID 23968587, 32406909]; GSTO1 [PMID 16930657, 32406909]; PNP [PMID 12928150, 19248796, 32406909]; SLCO1B1 [PMID 16479312, 32406909].
APC is affected by 1,8-cineole [PMID 36331666]; 4,4'-sulfonyldiphenol [PMID 31601247]; 4-hydroxynon-2-enal [PMID 12419474]; 5-aza-2'-deoxycytidine [PMID 17882284, 18676679]; 8-Br-cAMP [PMID 22079614]; CGP 52608 [PMID 28238834]; Copper [PMID 30911355]; Delta(9)-tetrahydrocannabinol [PMID 29691375]; FR900359 [PMID 37730182]; N(alpha)-methyl-L-tryptophan [PMID 31054353]; N-methyl-4-phenylpyridinium [PMID 24810058]; N-methyl-N'-nitro-N-nitrosoguanidine [PMID 12634122]; Resveratrol [PMID 23557933]; Selenium [PMID 19244175]; Zinc deficiency [PMID 18356318]; aflatoxin B1 [PMID 27153756]; all-trans-retinoic acid [PMID 15498508, 23724009, 33167477]; arsenite(3-) [PMID 32406909]; benzo[a]pyrene [PMID 27901495, 35151814]; benzo[e]pyrene [PMID 30157460]; bisphenol A [PMID 31601247]; butanal [PMID 26079696]; cadmium dichloride [PMID 33129824]; caffeine [PMID 35688186]; camptothecin [PMID 30720231].
APC is affected by chelator [PMID 30911355]; cisplatin [PMID 30871063]; clorgyline [PMID 19691856]; cobalt dichloride [PMID 19376846]; coumarin [PMID 35688186]; curcumin [PMID 15713895]; diethylstilbestrol [PMID 36621641]; disodium selenite [PMID 18676679]; dorsomorphin [PMID 27188386]; folic acid [PMID 23219837]; formaldehyde [PMID 20655997]; hydralazine [PMID 15862127]; hydrogen peroxide [PMID 12419474]; indometacin [PMID 15963497]; irinotecan [PMID 15956246]; manganese(II) chloride [PMID 27913844]; methapyrilene [PMID 30157460]; methylmercury chloride [PMID 28001369]; oxybenzone [PMID 36581016]; quercetin [PMID 14715546, 23727915]; ribonucleotide; rotenone [PMID 29955902]; tamibarotene [PMID 15498508]; thimerosal [PMID 27188386]; trichostatin A [PMID 24935251, 26272509, 27188386].
APC is affected by triclosan [PMID 34523531]; uranium atom [PMID 15672453]; urethane [PMID 28818685]; valproic acid [PMID 25979313].
APC is in a complex with CTNNB1 [PMID 10906131, 11157977, 16188939]; G3BP1; RORA.